PSMD3 (proteasome (prosome, macropain) 26S subunit, non-ATPase, 3)
Signalling relations curated in SPIKE. Organism: Homo sapiens.

Member of: 26S proteosome (complex)
Interacts with: PTP4A3 (Y2H) [PMID 17145710, 17353931]; NFKB2 (Y2H) [PMID 14743216, 17145710]; TRAF6 (Y2H) [PMID 14743216, 17145710]; WRAP73 (Y2H) [PMID 17145710, 17353931]; CSH1 (Y2H) [PMID 17145710]; PAAF1 (Y2H) [PMID 17145710, 17353931]; IKBKE (Y2H) [PMID 17145710]; PSMD4 (IP) [PMID 16990800]; BRCA2 (Y2H) [PMID 17563742]; HLA-B (Y2H) [PMID 17145710]; PSMD6 (Y2H) [PMID 17145710, 17353931]; ACTR3B (Y2H) [PMID 17145710]; PSMD10 (Y2H) [PMID 17145710, 17353931]; FTSJ1 (Y2H) [PMID 17145710]; RAB5IF (Y2H) [PMID 17145710, 17353931]; BRF2 (Y2H) [PMID 17145710]; PSMD13 (IP) [PMID 17353931]